Aim2 (MGI:MGI:2686159)
Organism: Mus musculus
Type: Gene Ontology causal activity model

Annotated activities:
- Aim2 has double-stranded DNA binding [PMID 19158679]
- Aim2 acts causally upstream of or within cellular response to xenobiotic stimulus [PMID 19158679]
- Aim2 acts causally upstream of or within interleukin-1 beta production [PMID 19158679]
- Aim2 acts causally upstream of or within cellular response to interferon-beta [PMID 19158679]
- Aim2 acts causally upstream of or within positive regulation of interleukin-1 beta production [PMID 23997220]
- Aim2 has protein binding; input Pycard [PMID 19158679]
Other statements:
- Aim2 (located in cytoplasm) [PMID 19158679]
- Aim2 (part of AIM2 inflammasome complex) [PMID 19158679]